A compound

Properties
* Formula: C11H19NO6
* Exact mass: 261.1212
* Mol weight: 261.27

Classification
* Phytochemical compounds > Amino acid related compounds > Cyanogenic glucosides > Cyanogenic glucosides derived from leucine
* Glycosides > O-glycosides > Cyanogenic glycosides

Name of this compound: Heterodendrin
KEGG compound C08332

Cross-references
* CAS: 66465-22-3
* PubChem: 10530
* ChEBI: 5687
* KNApSAcK: C00001445
* NIKKAJI: J768.824E
